Organism: Bacteria and Archaea
Source: COG database 2024

Orthologous groups:
- Mdh: Malate/lactate dehydrogenase (COG0039; category energy production and conversion; PDB 4WLO)
- SucC: Succinyl-CoA synthetase, beta subunit (COG0045; category energy production and conversion; PDB 1SCU)
- SucD: Succinyl-CoA synthetase, alpha subunit (COG0074; category energy production and conversion; PDB 1CQI)
- FumC: Fumarate hydratase class II (COG0114; category energy production and conversion; PDB 1KQ7)
- GltA: Citrate synthase (COG0372; category energy production and conversion; PMID 25211225; PDB 3TQG)
- LeuB: Isocitrate/isopropylmalate dehydrogenase (COG0473; category energy production and conversion, amino acid transport and metabolism; PDB 1GC9)
- SdhB: Succinate dehydrogenase/fumarate reductase, Fe-S protein subunit (COG0479; category energy production and conversion; PDB 6LUM)
- Icd: Isocitrate dehydrogenase (COG0538; category energy production and conversion; PDB 1IDD)
- SucA: 2-oxoglutarate dehydrogenase complex, dehydrogenase (E1) component, and related enzymes (COG0567; category energy production and conversion; PDB 2JGD)
- AcnA: Aconitase A (COG1048; category energy production and conversion; PDB 1ACO)
- AcnB: Aconitase B (COG1049; category energy production and conversion; PDB 1L5J)
- SdhA: Succinate dehydrogenase/fumarate reductase, flavoprotein subunit (COG1053; category energy production and conversion; PDB 1KF6)
- FumA: Tartrate dehydratase beta subunit/Fumarate hydratase class I, C-terminal domain (COG1838; category energy production and conversion; PDB 5L2R)
- TtdA: Tartrate dehydratase alpha subunit/Fumarate hydratase class I, N-terminal domain (COG1951; category energy production and conversion; PMID 15613473; PDB 5L2R)
- AllD: Malate/lactate/ureidoglycolate dehydrogenase, LDH2 family (COG2055; category energy production and conversion; PDB 1NXU)
- IcdM: Monomeric isocitrate dehydrogenase (COG2838; category energy production and conversion; PDB 1ITW)

Pathway or functional system: TCA cycle
